IL16 (interleukin 16)
Homo sapiens, PhosphoSitePlus regulatory sites

Protein type: Cytokine; DNA-binding; Motility/polarity/chemotaxis
UniProt: Q14005

Modified sites with a known effect (2):
- S743 phosphorylation: MPLQPNAsLNEEEGT | function: intracellular localization | process: cell cycle regulation | note: regulate nuclear localization | PMID 12450396
- T757 phosphorylation: TQGHPDGtPPKLDTA | function: intracellular localization | process: cell cycle regulation | note: regulate nuclear localization | PMID 12450396
